Pathway figure: Constitutive activation of the DNA damage response pathway as a novel therapeutic target in diffuse large B-cell lymphoma
Paper: Constitutive activation of the DNA damage response pathway as a novel therapeutic target in diffuse large B-cell lymphoma. Enrico Derenzini, et al. Oncotarget. 2015 Mar 30;6(9):6553-6569. PMC4466634, Figure 6
Automatic matches of the figure's words to Homo sapiens gene names (unchecked): DDR1, DDR2, MYC

Caption: Constitutive expression of oncogenes such as MYC increases replicative stress and determines G1/S checkpoint activation, which in normal cells leads to apoptotic cell death. Aggressive B-cell lymphoma cells tolerate increased amounts of genomic instability by constitutive activation of the G2/M checkpoint/DDR pathway (ATM-ATR-CHK1-CHK2-CDC25c axis). Inhibition of the DDR pathway by CHK inhibitors (CHKi) acts as a synthetic lethal mechanism, leading to “uncontrolled” genomic instability and cell death.
